PhoP regulon
Yersinia pestis biovar Microtus str. 91001, CollecTF

Regulator gene: I3NI96

Repressed targets (1):
- YP_2160: site TGTGTTTTTAATGTTAAT at NC_005810.1:2403677-2403694, Beta-gal reporter assay, DNAse footprinting, EMSA, Visual sequence inspection [PMID:21966533 ], PMID 21966533
